Reaction: L-alanine + IscS with bound sulfur = IscS sulfur acceptor protein + L-cysteine
Not balanced or not checked.
Compounds:
- L-alanine (MNXM1105732; chebi:57972), C3H7NO2, charge 0, SMILES C[C@H]([NH3+])C(=O)[O-]
- IscS with bound sulfur (MNXM146402; biggM:iscssh)
- IscS sulfur acceptor protein (MNXM146401; biggM:iscs)
- L-cysteine (MNXM738068; chebi:35235), C3H7NO2S, charge 0, SMILES [NH3+][C@@H](CS)C(=O)[O-]

The same reaction in each source database:
- BiGG: L-Alanine + IscS with bound sulfur = L-Cysteine + IscS sulfur acceptor protein

Names: ISC Cysteine desulfuration

Source identifiers: BiGG ICYSDS
MetaNetX MNXR100790
